Reaction: Phosphatidylethanolamine (homo sapiens, C18:2, C18:1) (MNXM148428) [side 1] = Phosphatidylethanolamine (homo sapiens, C18:2, C18:1) (MNXM148428) [side 2]
Mass and charge balanced. Transport between compartments.
Compounds:
- Phosphatidylethanolamine (homo sapiens, C18:2, C18:1) (MNXM148428; biggM:pe_hs_18_2_18_1)

The same reaction in each source database:
- BiGG: Phosphatidylethanolamine (homo sapiens, C18:2, C18:1) [model boundary] = Phosphatidylethanolamine (homo sapiens, C18:2, C18:1) [cytosol]

Names: Sink pe hs 18 2 18 1(c)

Source identifiers: BiGG SK_pe_hs_18_2_18_1_c
MetaNetX MNXR143387
